Compound: Yamogenin 3-O-neohesperidoside
KEGG compound C08919

[Properties]
* Formula: C39H62O12
* Exact mass: 722.4241
* Mol weight: 722.90

[Classification]
* Phytochemical compounds > Terpenoids > Steroids > Spirostan

[Cross-references]
* CAS: 110996-52-6
* PubChem: 11111
* KNApSAcK: C00003598
* NIKKAJI: J2.767.366J
